ISY1: innate immunity interactions
Curated in InnateDB. Organism: Homo sapiens.

- SUZ12 interacts with ISY1 (physical association). anti bait coimmunoprecipitation, epithelial cell, prostate gland, PMID 24457600; affinity chromatography technology, PMID 24457600